Palate epithelium
Organism: Homo sapiens
Source: UniProt tissue, tissue

Members (10):
1. TAS2R1, TAS2R10, TAS2R13, TAS2R14, TAS2R3, TAS2R4, TAS2R5, TAS2R7, TAS2R8, TAS2R9